Organism: Pasteurella multocida (strain Pm70)

Member: Putative quercetin 2,3-dioxygenase PM1685, gene PM1685, UniProt Q9CKD7, EC 1.13.11.24
  quercetin + O2 = 2-(3,4-dihydroxybenzoyloxy)-4,6-dihydroxybenzoate + CO [RHEA:15381]
  Cofactors: a divalent metal cation
  Function: Putative quercetin 2,3-dioxygenase.

Pathway: quercetin degradation (flavonoid metabolism) in Pasteurella multocida (strain Pm70).
